Pathway figure: RavA/VemR two‐component system plays vital regulatory roles in the motility and virulence of Xanthomonas campestris
Paper: The RavA/VemR two‐component system plays vital regulatory roles in the motility and virulence of Xanthomonas campestris . Maojuan Lin, et al. Mol Plant Pathol. 2022 Mar;23(3):355-369. PMC8828458, F8

Caption: Model for the cross‐talk among HpaS‐, RavA‐, and RavS‐mediated signalling pathways in Xanthomonas campestris pv. campestris (Xcc). RavA/VemR regulates flagellin fliC expression via FleQ/RpoN2 and FliA to influence Xcc swimming and regulates FleQ/RpoN2 and Clp activities to affect bacterial swarming. RavA/RavR and RavS/RavR control cellular c‐di‐GMP levels and thus regulate bacterial motility via the c‐di‐GMP receptor Clp. HpaS/VemR regulates bacterial swimming via direct interaction with the flagellum protein FliM. HpaS phosphorylates HrpG and regulates the expression of the type III secretion system (T3SS) and Xcc virulence. positive regulation; negative regulation; solid lines, having experimental evidence; dotted lines, supposed relationship. Components of a given pathway are indicated in the same colour
